Levobupivacaine Action Pathway (SMP0000397, PW000403)

Organism: Homo sapiens
Category: Metabolite Pathway / Drug Action

Description
Levobupivacaine exerts its local anaesthetic effect by blocking voltage-gated sodium channels in peripheral neurons. Levobupivacaine diffuses across the neuronal plasma membrane in its uncharged base form. Once inside the cytoplasm, it is protonated and this protonated form enters and blocks the pore of the voltage-gated sodium channel from the cytoplasmic side. For this to happen, the sodium channel must first become active so that so that gating mechanism is in the open state. Therefore levobupivacaine preferentially inhibits neurons that are actively firing.

Reactions and transport
1. Transport: Potassium [Cytoplasm] => Potassium [Extracellular Space]; transporter: Nicotinic Acetylcholine Receptor (CHRNB2, CHRNA4), Voltage Gated Potassium Channel (KCND2, KCNIP2)
2. Transport: Sodium [Extracellular Space] => Sodium [Cytoplasm]; transporter: Sodium channel (SCN10A, SCN1B), Nicotinic Acetylcholine Receptor (CHRNB2, CHRNA4)
3. Transport: Calcium [Extracellular Space] => Calcium [Cytoplasm]; transporter: L type Calcium channel (CACNA2D2, CACNB1, CACNA1A), Nicotinic Acetylcholine Receptor (CHRNB2, CHRNA4), Glutamate receptor ionotropic (GRIN3A, GRIN2A, GRIN1)
4. Transport: Norepinephrine => Norepinephrine [Extracellular Space]
5. Transport: Sodium [Extracellular Space] + Norepinephrine [Extracellular Space] => Norepinephrine + Sodium; transporter: Sodium-dependent noradrenaline transporter (SLC6A2)
6. Transport: Serotonin => Serotonin [Extracellular Space]
7. Transport: Sodium [Extracellular Space] + Serotonin [Extracellular Space] => Serotonin + Sodium; transporter: Sodium-dependent serotonin transporter (SLC6A4)
8. Transport: Sodium [Extracellular Space] + Dopamine [Extracellular Space] => Dopamine + Sodium; transporter: Sodium-dependent dopamine transporter (SLC6A3)
9. Transport: Dopamine => Dopamine [Extracellular Space]
10. Adenosine triphosphate [Neuron, Cytoplasm] + Water [Neuron, Cytoplasm] + 3 Sodium [Neuron, Cytoplasm] + 2 Potassium [Neuron, Extracellular Space] => Adenosine diphosphate [Neuron, Cytoplasm] + Phosphate [Neuron, Cytoplasm] + 3 Sodium [Neuron, Extracellular Space] + 2 Potassium [Neuron, Cytoplasm]; catalyst: Sodium/potassium ATPase (ATP1A3, ATP1A2, FXYD2, ATP1B3, ATP1A4, ATP1B2, ATP1B1, ATP1A1) in Cell Membrane; EC 3.6.3.9
11. Pro-opiomelanocortin (POMC) => Beta-endorphin (POMC); catalyst: Neuroendocrine convertase 2 (PCSK2); EC 3.4.21.94
12. Transport: Beta-endorphin (POMC) => Beta-endorphin (POMC) [Extracellular Space]

Regulation
Activation (+): Norepinephrine activation of Alpha-1A adrenergic receptor; Alpha-1A adrenergic receptor (ADRA1A) [Cell Membrane]; Norepinephrine [Extracellular Space]
Activation (+): Dopamine activation of dopamine receptor; Dopamine [Extracellular Space]; D(1A) dopamine receptor (DRD1) [Cell Membrane]
Inhibition (-): Levobupivacaine; Sodium channel (SCN1B, SCN10A) [Cell Membrane]; Levobupivacaine inhibition of Sodium Channel
Activation (+): Beta-Endorphin activation of Mu-Type Receptor; Beta-endorphin (POMC) [Extracellular Space]; Mu-type opioid receptor (OPRM1) [Cell Membrane]
Activation (+): Serotonin activate of 5-hydroxytryptamine receptor 1A; 5-hydroxytryptamine receptor 1A (HTR1A) [Cell Membrane]; Serotonin [Extracellular Space]

Linked pathways
Levobupivacaine inhibition of Sodium Channel; Beta-Endorphin activation of Mu-Type Receptor; Serotonin activate of 5-hydroxytryptamine receptor 1A; Norepinephrine activation of Alpha-1A adrenergic receptor; Dopamine activation of dopamine receptor

Proteins
Sodium/potassium-transporting ATPase subunit alpha-3 (ATP1A3, P13637); Alpha-1A adrenergic receptor (ADRA1A, P35348); Glutamate [NMDA] receptor subunit 3A (GRIN3A, Q8TCU5); Sodium channel subunit beta-1 (SCN1B, Q07699); ATPase, (Na+)/K+ transporting, beta 4 polypeptide (B7ZKV8); Beta-endorphin (POMC, P01203); Sodium channel protein type 10 subunit alpha (SCN10A, Q9Y5Y9); Sodium/potassium-transporting ATPase subunit gamma (FXYD2, P54710); Sodium/potassium-transporting ATPase subunit beta-3 (ATP1B3, P54709); Sodium-dependent noradrenaline transporter (SLC6A2, P23975); Neuroendocrine convertase 2 (PCSK2, P16519); Neuronal acetylcholine receptor subunit alpha-4 (CHRNA4, P43681); Pro-opiomelanocortin (POMC, P01189); D(1A) dopamine receptor (DRD1, P21728); Neuronal acetylcholine receptor subunit beta-2 (CHRNB2, P17787); Sodium-dependent serotonin transporter (SLC6A4, P31645); Sodium/potassium-transporting ATPase subunit beta-1 (ATP1B1, P05026); Sodium/potassium-transporting ATPase subunit beta-2 (ATP1B2, P14415); Sodium/potassium-transporting ATPase subunit alpha-4 (ATP1A4, Q13733); Sodium/potassium-transporting ATPase subunit alpha-1 (ATP1A1, P05023); Voltage-dependent calcium channel subunit alpha-2/delta-2 (CACNA2D2, Q9NY47); Sodium-dependent dopamine transporter (SLC6A3, Q01959); Voltage-dependent P/Q-type calcium channel subunit alpha-1A (CACNA1A, O00555); Mu-type opioid receptor (OPRM1, P35372); Glutamate [NMDA] receptor subunit zeta-1 (GRIN1, Q05586); 5-hydroxytryptamine receptor 1A (HTR1A, P08908); Voltage-dependent L-type calcium channel subunit beta-1 (CACNB1, Q02641); Kv channel-interacting protein 2 (KCNIP2, Q9NS61); Glutamate [NMDA] receptor subunit epsilon-1 (GRIN2A, Q12879); Potassium voltage-gated channel subfamily D member 2 (KCND2, Q9NZV8); Sodium/potassium-transporting ATPase subunit alpha-2 (ATP1A2, P50993)

Metabolites
Adenosine diphosphate; Adenosine triphosphate; Calcium; Dopamine; Levobupivacaine; Norepinephrine; Phosphate; Potassium; Serotonin; Sodium; Water

References
PMID 19465198, PMID 8646465, PMID 9839820, PMID 16641997, PMID 21248752, PMID 7851891, PMID 19710327, PMID 29992740, PMID 11176968, PMID 10049321, PMID 8898206, PMID 1385409, PMID 1309651, PMID 7916667, PMID 9880589, PMID 10766861, PMID 10762351, PMID 9843794